Pathway figure: Proposed diagram for the anti-inflammatory activity of phenolics 1, 1a, and 1b through the interaction with the Keap1/Nrf2/HO-1 signaling pathway
Paper: Synthesis and Bioevaluation of New Stable Derivatives of Chrysin-8-C-Glucoside That Modulate the Antioxidant Keap1/Nrf2/HO-1 Pathway in Human Macrophages. Javier Ávila-Román, et al. Pharmaceuticals (Basel). 2024 Oct;17(10). PMC11510274, F7
Candidate Homo sapiens genes, from OCR of the figure and alias matching: GABPA, NFE2L2, KEAP1, CUL3, PSMA1, PSMA2, PSMA3, PSMA4, PSMA5, PSMA6, PSMA7, PSMA8, PSMB1, PSMB10, PSMB2, PSMB3, PSMB4, PSMB5, PSMB6, PSMB7, PSMB8, PSMB9, PSMC1, PSMC2, PSMC3, PSMC4, PSMC5, PSMC6, PSMD1, PSMD10, PSMD11, PSMD12, PSMD13, PSMD14, PSMD2, PSMD3, PSMD4, PSMD5, PSMD6, PSMD7, PSMD8, PSMD9, PSME1, PSME2, PSME3, PSMF1, SEM1, USP5, HMOX1, TNF, IL1A, IL1B, PTGS2

Caption: Proposed diagram for the anti-inflammatory activity of phenolics 1, 1a, and 1b through the interaction with the Keap1/Nrf2/HO-1 signaling pathway. In homeostatic conditions, the Keap1–Nrf2 system is placed joined to the cell’s internal hemimembrane. In these conditions, inactive Nrf2 is occasionally ubiquitinated and is degraded in the proteosome. In oxidative conditions, the intracellular ROS production and the inflammatory process are triggered, and the Nrf2 signaling pathway may be activated to control ROS-induced damage. Then, Nrf2 is dissociated from the Keap1 dimer and migrates into the nucleus to provide the transcription of its target gene, HO-1. This fact leads to the down-regulation of ROS production and inflammatory processes by inhibiting TNF-α, IL-1β, and COX-2 levels. In oxidative stress conditions, phenolics 1, 1a, and 1b may be incorporated into the cell and act as Keap1 ligands, causing Nrf2 not to bind to or dissociate from Keap1, leading to further Nrf2 activation
